Left side:
- 3-hydroxy-3-(4-O-beta-D-glucosyl-3-methoxyphenyl)propanoate [3-hydroxy-3-(4-O-β-D-glucosyl-3-methoxyphenyl)propanoate]: CHEBI:229974; formula C16H21O10, charge -1; SMILES COc1cc(C(O)CC(=O)[O-])ccc1O[C@@H]1O[C@H](CO)[C@@H](O)[C@H](O)[C@H]1O
Right side:
- 4-O-beta-D-glucosyl-vanillin [Glucovanillin]: CHEBI:179508; formula C14H18O8, charge 0; SMILES COc1cc(C=O)ccc1O[C@@H]1O[C@H](CO)[C@@H](O)[C@H](O)[C@H]1O
- acetate: CHEBI:30089; formula C2H3O2, charge -1; SMILES CC(=O)[O-]
Reaction SMILES (left to right): COC1=C(O[C@@H]2O[C@H](CO)[C@@H](O)[C@H](O)[C@H]2O)C=CC(C(O)CC(=O)[O-])=C1>>COC1=C(O[C@@H]2O[C@H](CO)[C@@H](O)[C@H](O)[C@H]2O)C=CC(C=O)=C1.CC(=O)[O-]
Status: approved, chemically balanced.

Enzymes curated in Swiss-Prot (2 proteins, 2 organisms):
- Glechoma hederacea (Ground-ivy): VAN, Vanillin synthase, chloroplastic (A0A068CNX1; physiological direction left-to-right; experimental; PMID:24941968)
- Vanilla planifolia (Vanilla): VAN, Vanillin synthase, chloroplastic (A0A0F7G352; physiological direction left-to-right; experimental; PMID:24941968, PMID:29186560)

Literature: PMID:24941968

These participants make up RHEA:79447: 3-hydroxy-3-(4-O-beta-D-glucosyl-3-methoxyphenyl)propanoate = 4-O-beta-D-glucosyl-vanillin + acetate
Comment: RHEA:79447 part of RHEA:76503
